PARP1 (Homo sapiens): relations recorded in Comparative Toxicogenomics Database (part 2 of 2)
Gene-to-gene relations here were derived automatically, often by joining two papers through a shared chemical. They need not mean that one gene acts on the other.

PARP1 has its state changed by USP7 [PMID 32802178]; VDAC1 [PMID 24100277, 32546528]; VDAC2 [PMID 24100277, 32546528]; VDR [PMID 15198987, 17603292, 19410601, 19515364, 20692022, 22987761 and 5 more]; VEGFA [PMID 12855698, 14505808, 15228596, 15876423, 18977016, 19289254 and 19 more]; VMP1 [PMID 30985881]; VPS26A [PMID 27187980, 27281273, 35303175]; WNT7A [PMID 25174399]; WRN [PMID 19064679]; XAF1 [PMID 28507149]; XBP1 [PMID 21138464, 24100277]; XDH [PMID 9091892, 10811113, 15126337, 16024610, 19158351, 20888885 and 3 more]; XIAP [PMID 22627131]; XPC [PMID 26655675, 27187980, 35303175]; YAP1 [PMID 26894857]; YARS1 [PMID 25533949]; YWHAZ [PMID 17309078, 28478229, 35945655]; ZFAND2A [PMID 31540997].
PARP1 is affected by (+)-Tetrandrine [PMID 26822499]; (-)-epigallocatechin 3-gallate [PMID 15657356, 15705601, 15764647, 22079256, 23954321]; (-)-gambogic acid [PMID 19084572, 19464570, 24291039, 24373880, 25824409]; (-)-noscapine [PMID 22848370]; (20R)-protopanaxadiol [PMID 31805304]; (20S)-ginsenoside Rg3 [PMID 22101440, 24793912, 26427350, 31916386]; (R)-adrenaline [PMID 36423730]; (R,R,R)-alpha-tocopherol [PMID 14645110]; (S)-colchicine [PMID 33684465]; (S)-naringenin [PMID 27838343, 31254498]; (S)-ropivacaine [PMID 15538973, 28079261]; (aminomethyl)phosphonic acid [PMID 23983455, 26006246]; (aminooxy)acetic acid [PMID 25321483]; 1'-acetoxychavicol acetate [PMID 15905586]; 1,4-naphthoquinone [PMID 30871965]; 1-chloro-2,4-dinitrobenzene; 15-deoxy-delta(12,14)-prostaglandin J2 [PMID 15498850, 23973622]; 17beta-estradiol [PMID 21732360, 21990073]; 2,2',4,4',5,5'-hexachlorobiphenyl [PMID 16884709]; 2,2',5,5'-tetrachlorobiphenyl [PMID 19433264]; 2,3,7,8-tetrachlorodibenzodioxine [PMID 17669606, 21570461, 22574217, 34747641]; 2,4-dibromophenyl 2,4,6-tribromophenyl ether [PMID 31675489]; 2,6-di-tert-butyl-4-methylphenol [PMID 2126186]; 2-(2-amino-3-methoxyphenyl)chromen-4-one [PMID 14688022, 15028728, 15572374, 15867384, 16407847, 21165570 and 3 more]; 2-amino-14,16-dimethyloctadecan-3-ol [PMID 32044396].
PARP1 is affected by 2-deoxy-D-glucose [PMID 25246272]; 2-hydroxyethyl methacrylate [PMID 28184909]; 2-methoxy-17beta-estradiol [PMID 23967052]; 2-tert-butylhydroquinone [PMID 31423616]; 2-trans,6-trans,10-trans-geranylgeranyl diphosphate [PMID 21910007]; 20-hydroxyecdysone [PMID 33878320]; 3,3',4,4',5-pentachlorobiphenyl [PMID 16884709, 20840854]; 3,3',4,4'-tetrachlorobiphenyl [PMID 19433264]; 3,3',5,5'-tetrabromobisphenol A [PMID 31675489]; 3,3'-diindolylmethane [PMID 16580691]; 3-(1H-indol-3-yl)propanoic acid [PMID 23499788]; 3-aminobenzamide [PMID 2120135, 2126186, 11217149, 12006805, 12824290, 15075382 and 14 more]; 3-methyl-3H-imidazo[4,5-f]quinolin-2-amine [PMID 35985368]; 3-methyladenine [PMID 19116755, 21616090, 21778691, 23912912, 24321340, 24823293 and 10 more]; 4'-epidoxorubicin [PMID 35872041]; 4,4'-diisothiocyano-trans-stilbene-2,2'-disulfonic acid [PMID 28343033]; 4,4'-sulfonyldiphenol [PMID 34186270]; 4-(4-chloro-2-methylphenoxy)-N-hydroxybutanamide [PMID 20446019]; 4-(N-nitrosomethylamino)-1-(3-pyridyl)butan-1-one [PMID 35435490]; 4-Nerolidylcatechol [PMID 32334110]; 4-amino-1,8-naphthalimide [PMID 15456408, 25499136]; 4-hydroxynon-2-enal [PMID 11488593]; 4-hydroxyphenyl retinamide [PMID 15735044, 16230421, 16407847, 16570282, 17159502, 17273769 and 1 more]; 4-phenylbutyric acid [PMID 27634458, 29981725, 35288263, 37741534]; 5,7-dihydroxy-4'-methoxyflavone [PMID 36740148].
PARP1 is affected by 5-aminolevulinic acid [PMID 21138480]; 5-aza-2'-deoxycytidine [PMID 18636160, 19732952, 20123007, 20230882, 23300844, 32006662]; 5-fluorouracil [PMID 11300326, 15896711, 15996812, 16525653, 17461495, 17982676 and 11 more]; 6-aminonicotinamide [PMID 25246272]; 6-bromoindirubin-3'-oxime [PMID 28414160]; 6-chloro-2,3,4,9-tetrahydro-1H-carbazole-1-carboxamide [PMID 24726431]; 7,9-dihydro-1H-purine-2,6,8(3H)-trione [PMID 31152818]; 9-cis-retinoic acid [PMID 16449964]; ABT-737 [PMID 28843007, 32802178]; AH23848 [PMID 19407222]; AM-251 [PMID 19509271]; ARV-825 [PMID 26051217]; Aeroplysinin 1 [PMID 27120392]; Aflatoxin G1 [PMID 23907605]; Alisol B [PMID 20197400]; Antimony trioxide [PMID 16112521]; Antrocin [PMID 21158420]; Arsenic [PMID 21332098, 32188015, 32802178, 33378118, 35490796]; Arsenic Trioxide [PMID 10382944, 10477740, 10648417, 10850458, 11146441, 11304686 and 62 more]; Aspidin [PMID 23628508]; Auriculasin [PMID 30817944]; BAPTA [PMID 24752504]; BKM120 [PMID 24576621]; Bardoxolone methyl [PMID 17363558, 25246272]; Benzo[a]pyrene-7,8-diol [PMID 15572374].
PARP1 is affected by Benzo[ghi]perylene [PMID 21132278]; Benzo[k]fluoranthene [PMID 21132278]; Benzoyl peroxide [PMID 2120135, 2126186]; Brusatol [PMID 33465425]; CD437 [PMID 10374879]; CDP-choline [PMID 12443983]; CX-5461 [PMID 32799625]; Cardamonin [PMID 37268255]; Chalcone analog [PMID 20620131]; Chitosamine [PMID 16850161]; Cinobufagin [PMID 23164673]; Citalopram [PMID 10487422]; Citalopram analog [PMID 10487422]; Cobimetinib [PMID 22084396]; Copper [PMID 17079463, 20971185, 23033007, 24690739, 29115570, 30911355]; Cryptotanshinone [PMID 26564229]; Cuprizon [PMID 34122009]; D-cycloserine [PMID 24264887]; D-penicillamine [PMID 22843330]; DDE [PMID 19545618]; Dasatinib [PMID 29266867, 32927276]; Decursin [PMID 17723170]; Delta(9)-tetrahydrocannabinol [PMID 16818634, 17583570, 19509271]; Destruxin B [PMID 22465936]; Dictamnine [PMID 34861243].
PARP1 is affected by Didecyldimethylammonium [PMID 32763356]; Dithiothreitol [PMID 18022205, 20438634]; Docetaxel [PMID 14724571, 15688368, 15970518, 17308071, 18186959, 18404675 and 4 more]; EC 3.5.1.98 (histone deacetylase) inhibitor [PMID 34929181]; EUK-134 [PMID 34808100]; Echimidine [PMID 29458164]; Enterolactone [PMID 19167446]; Evodiamine [PMID 15710601, 34808100]; FR900359 [PMID 37730182]; FREE Fe [PMID 30626086, 31678598, 34826546]; Flavonoids analog [PMID 15465739, 23063593]; GSK2656157 [PMID 32357311]; GSK690693 [PMID 30871965]; GW 501516 [PMID 21400612]; Geraniin [PMID 27097871]; Glucosamine [PMID 16850161]; Glucose [PMID 14523042, 17309078, 18004065, 21031461, 22228707, 24218232 and 2 more]; Glutathione ethyl ester [PMID 22733624, 25246272, 25619640]; Glyphosate [PMID 31295307]; Goe 6976 [PMID 28087840]; Gold [PMID 36057382]; Heliotrine [PMID 29458164]; Honokiol [PMID 15802533]; Hydrogen [PMID 26271894]; Ilimaquinone [PMID 24930757].
PARP1 is affected by Indeno[1,2,3-cd]pyrene [PMID 21132278]; Iron [PMID 30626086, 31678598, 34826546]; Isoliensinine [PMID 26219228]; JBIR-99 [PMID 31433962]; KU-55933 [PMID 22226932, 26208482]; L-BMAA [PMID 27748814]; L-ascorbic acid [PMID 16407847, 17301063, 22678527, 29992683]; L-ascorbic acid 2-phosphate [PMID 22940495]; LGK974 [PMID 30205152]; LM-1685; LY294002 [PMID 14688022, 16412023, 19261616, 20386985, 22226932, 23219847 and 8 more]; Licochalcone A [PMID 30983163]; Licochalcone B [PMID 35948134]; Lithium [PMID 17849503]; Longikaurin A [PMID 28801140]; Lupiwighteone [PMID 31604113]; Manganese [PMID 29115570]; Melarsoprol [PMID 15314284]; Mercury [PMID 29115570]; Mezerein [PMID 2120135, 2126186]; N(alpha)-methyl-L-tryptophan [PMID 23788630]; N(omega)-methyl-L-arginine [PMID 23011206]; N,N,N',N'-tetrakis(2-pyridylmethyl)ethylenediamine [PMID 15966574, 24275069, 33645215]; N,N-dimethylsphingosine [PMID 21195056]; N-Nitrosodi-n-butylamine [PMID 17929238].
PARP1 is affected by N-acetyl-L-cysteine [PMID 14660655, 15496615, 17237268, 17309078, 18281123, 18384088 and 62 more]; N-acetylsphingosine [PMID 24420784]; N-benzyloxycarbonyl-L-leucyl-L-leucyl-L-leucinal [PMID 15498850, 16051428, 18790767, 20100472, 34418242]; N-methyl-4-phenylpyridinium [PMID 20946892, 24806433, 24875324, 25232110, 26102036, 28481321 and 3 more]; N-methylnicotinate [PMID 33148531]; N-nitrosopiperidine [PMID 17929238]; N-tosyl-L-phenylalanyl chloromethyl ketone [PMID 19679660]; NAD [PMID 25536389]; NORCANTHARIDIN [PMID 34272796]; Niacin [PMID 18377693]; Nicotine [PMID 20457658, 22743290, 24095863]; Nicotinic acid [PMID 18377693]; Niflumic acid [PMID 21067863]; Nonidet P-40 [PMID 26552463]; Nutlin-3 [PMID 22260869]; O-methyleugenol [PMID 28818686]; Omeprazole [PMID 15461867]; PD173074 [PMID 27794399]; Panduratin A [PMID 16497706]; Parthenin [PMID 25196075]; Pendulone [PMID 35288263]; Pentoxifylline [PMID 18851957, 20804743, 33775688]; Piplartine [PMID 30611789]; Pitavastatin [PMID 37956312]; Plantamajoside [PMID 35350904].
PARP1 is affected by Platinum; Ranitidine [PMID 19723537]; Resveratrol [PMID 9680369, 12690110, 14749477, 16617056, 16675471, 16814113 and 35 more]; Ru360 [PMID 34717963]; S-(1,2-dichlorovinyl)-L-cysteine [PMID 15967204]; S-Adenosyl-L-methionine [PMID 35490796]; S-butyl-DL-homocysteine (S,R)-sulfoximine [PMID 20962031, 22733624]; SB 203580 [PMID 14645110, 16328441, 16843435, 19194971, 19777565, 21732360 and 10 more]; SM-164 [PMID 34523043]; Salinomycin [PMID 30273566]; Sanggenon C [PMID 37346933]; Selenium [PMID 17339365]; Shikonin [PMID 24463199, 37268198]; Sodium salicylate [PMID 9694730, 10090950, 29117515]; Tanshinone I [PMID 26203587]; Tautomycin [PMID 11341974]; Tiron [PMID 22002103]; Tomentosin [PMID 27922187, 30917517]; Triptolide [PMID 12533674, 15972136, 30836114, 36990132]; U0126 [PMID 14688022, 15557793, 15572374, 21616090, 25246272, 27032576 and 5 more]; Verapamil [PMID 24373880]; Vitamin E [PMID 19244175, 24664296, 28237877]; Voacamine [PMID 34856211]; XAV939; Zinc deficiency [PMID 15966574, 16472982, 16799065, 18707137, 21925530, 23377617 and 6 more].
PARP1 is affected by [6]-Shogaol [PMID 18384088, 25619640]; acadesine [PMID 33002460]; acenaphthylene [PMID 21132278]; acetaldehyde [PMID 35158046]; acetochlor [PMID 25291404]; acetylsalicylic acid [PMID 9694730, 11228543, 11532860, 15481331, 16199534, 17644113 and 3 more]; acifluorfen [PMID 25944804]; aclacinomycin A [PMID 20399885]; acrolein [PMID 17320762, 19596284, 29964147, 31639409, 32699268]; acrylamide [PMID 27634458]; acrylonitrile [PMID 20981856]; actinomycin D [PMID 16492401]; aflatoxin B1 [PMID 22743290, 27153756, 34089297]; aflatoxin M1 [PMID 34126166]; alantolactone [PMID 22721982]; alborixin [PMID 27378626]; all-trans-acitretin [PMID 18624760]; all-trans-retinal [PMID 25331497]; all-trans-retinoic acid [PMID 14519626, 16168621, 16826196, 17293044, 17387344, 21626648 and 2 more]; alpha,alpha-trehalose [PMID 23011206, 38000454]; alpha-mangostin [PMID 23954321]; alpha-pinene [PMID 32699268]; alpinumisoflavone [PMID 23850732]; alprazolam [PMID 19490937]; alvespimycin [PMID 19371599].
PARP1 is affected by alvocidib [PMID 10430095, 12170773, 12517783, 15039284, 15634644, 15770523 and 3 more]; amiloride [PMID 15607733, 16059913]; aminoguanidine [PMID 33930484]; amiodarone [PMID 21292685, 23912912]; amosite asbestos [PMID 11217149]; anandamide [PMID 29441458]; andrographolide [PMID 35917943]; anethole [PMID 10871845]; anthra[1,9-cd]pyrazol-6(2H)-one [PMID 14724571, 15501958, 16151469, 16328441, 16407847, 18281123 and 18 more]; antimycin A [PMID 16237197, 32662599]; apigenin [PMID 24070738, 24148603]; apocynin [PMID 29111459, 34798142]; arachidonic acid [PMID 10403056, 19540902, 21132278, 30626086]; arsenite(3-) [PMID 17011244, 18392098, 18707137, 20083129, 22260869, 22387748 and 3 more]; artesunate [PMID 24704559, 33002460]; asbestos [PMID 21543585]; astilbin [PMID 29471006]; atorvastatin [PMID 16470222, 18172863, 20876807, 31423616]; auranofin [PMID 15159275, 21370912]; aurantiamide acetate; bafilomycin A1 [PMID 20876807, 21616090, 24321340, 25981168, 28063998, 31310755 and 1 more]; belinostat [PMID 18223231, 25537862]; bendamustine [PMID 12948851]; benomyl [PMID 16903866]; benzamide [PMID 11593040, 12411406, 14769338, 17669606, 18695944, 19447888].
PARP1 is affected by benzatropine [PMID 34122009]; benzene [PMID 15826604, 20230882]; benzo[a]pyrene [PMID 19041363, 19770486, 20064835, 20840854, 24664296, 24685774 and 4 more]; benzo[b]fluoranthene [PMID 21132278]; benzoates [PMID 29472718]; berberine [PMID 16505103, 26712469, 36070022]; beta-Elemonic acid [PMID 33878321]; beta-carboline [PMID 35985368]; beta-ionone [PMID 36843289]; betulin [PMID 26540049, 32190974, 33181113]; betulinic acid [PMID 26540049, 30136359, 33181113]; bicalutamide [PMID 28500234]; bilirubin IXalpha [PMID 27578021]; biochanin A [PMID 12791511]; birabresib [PMID 26051217, 33806232]; bis(2-chloroethyl) sulfide [PMID 11886524, 12482751, 16935404, 17229443, 20435105, 20659490 and 2 more]; bisphenol A [PMID 21786754, 25181051, 27189055, 29275510, 30903817, 31675489 and 3 more]; bisphenol F [PMID 34186270]; bortezomib [PMID 12893773, 12902978, 15039284, 16617327, 16904634, 16985072 and 23 more]; bosutinib [PMID 34519134]; brassinin [PMID 24747292]; brazilin [PMID 28063998]; bufalin [PMID 23091618]; busulfan [PMID 18339423, 19732952, 20933509]; butein [PMID 24931875].
PARP1 is affected by butylated hydroxyanisole [PMID 16407847]; butyric acid [PMID 27830268]; cadmium atom [PMID 16785314, 19433269, 23741317, 24824807, 25643798, 27658547 and 5 more]; cadmium dichloride [PMID 16785314, 18703135, 18850067, 21420465, 21544200, 21796402 and 7 more]; cadmium molecular entity [PMID 23499788, 25684395]; caffeine [PMID 16522534, 19242509, 19490937, 21229324, 22226932, 35688186]; calciol [PMID 18628207, 22940495]; camptothecin [PMID 11741290, 15585644, 16962673, 18506790, 19559722, 23376119 and 8 more]; cannabidiol [PMID 29441458, 30096889, 31699976, 33244087]; cantharidic acid [PMID 29159945, 29345422, 31916385]; cantharidin [PMID 27113412]; capillarisin [PMID 24333736]; capsaicin [PMID 17295509, 17505005, 19855437, 22200406, 22226932]; carbamazepine [PMID 24752500, 25979313]; carboplatin [PMID 15996812]; carmustine [PMID 24193513]; carnosic acid [PMID 25446857, 28918123, 30707903, 31705926]; carnosine [PMID 23011206]; carteolol [PMID 37120125]; celastrol [PMID 20605676, 31715269]; celecoxib [PMID 12824303, 15572759, 15688368, 15911099, 16123214, 17461495 and 6 more]; cepharanthine [PMID 31255635]; cetylpyridinium [PMID 31982400]; chalcones [PMID 30576621]; chelator [PMID 30911355].
PARP1 is affected by chenodeoxycholic acid [PMID 14976352]; chloramphenicol [PMID 15905168]; chloropicrin [PMID 31884112]; chloroquine [PMID 28906492, 29111403, 30025493, 30338810, 30985881, 31310755 and 3 more]; chlorpyrifos [PMID 22714038, 23416140, 24793810, 28887667, 29859868, 33908150 and 2 more]; chromium atom [PMID 29115570]; chromium molecular entity [PMID 19406221]; chromium(6+) [PMID 15831465, 15966574, 17301063]; chromone [PMID 30256521]; chrysin [PMID 18455702, 25770930]; ciglitazone [PMID 15492468, 21067863]; cinnamaldehyde [PMID 16343908]; ciprofloxacin [PMID 10741713]; cisplatin [PMID 15496615, 16009487, 16545138, 18071906, 18468580, 21266360 and 33 more]; cladribine [PMID 15582267, 21679466]; clionasterol [PMID 14612938]; clofarabine [PMID 20933509, 24239893, 24924397]; clomipramine [PMID 10487422]; cobalt atom; cobalt dichloride [PMID 19320972, 19714248, 21882223, 22172632, 25125499, 25281833]; cobimetinib [PMID 22084396]; colforsin daropate hydrochloride [PMID 9454737, 31278978]; concanamycin A [PMID 25981168]; copper(II) chloride [PMID 19789329, 21035945]; copper(II) sulfate [PMID 19549813].
PARP1 is affected by cordycepin [PMID 24704558, 26303320, 35732609]; coumarin [PMID 17669606, 31199928, 32578917]; coumarins [PMID 25231984]; coumestrol [PMID 19167446]; crizotinib [PMID 31639374, 31706006]; crocidolite asbestos [PMID 17191120, 19783790, 20616036, 21543585, 32006662]; crocin-1 [PMID 30672053]; crystal violet [PMID 24535435]; cucurbitacin E [PMID 27106530, 27363783]; cucurbitacin I [PMID 24858077]; curcumin [PMID 11035063, 14555224, 14724571, 16023083, 16173963, 17671742 and 12 more]; cycloheximide [PMID 12925536, 16051428, 18222423]; cyclophosphamide [PMID 11723234, 15582267, 17898787]; cyclosporin A [PMID 22155090, 25562108]; cylindrospermopsin [PMID 30500929]; cypermethrin [PMID 11341974, 27704156]; cytarabine [PMID 8840993, 12780785]; dactolisib [PMID 21464613]; daidzein [PMID 12791511]; daunorubicin [PMID 10766178, 11082532, 12780785, 22252735, 27780733, 34963561]; decabromodiphenyl ether [PMID 31675489]; deguelin [PMID 17015749, 17035597, 19139008, 22986522]; delphinidin [PMID 17884996, 29451351]; demethoxycurcumin [PMID 34291863]; demethoxyfumitremorgin C [PMID 28359723].
PARP1 is affected by deoxycholic acid [PMID 17644113, 21362092]; deoxynivalenol [PMID 34677630, 35925383]; desferrioxamine B [PMID 21882223]; desloratadine [PMID 36617552]; dexamethasone [PMID 16144937, 16644695, 22940495, 23318440, 25447644]; dexamethasone phosphate [PMID 25447644]; diallyl disulfide [PMID 30677442]; diallyl trisulfide [PMID 20055834, 22578287, 25205294]; dichloroacetic acid [PMID 25630799]; diclofenac [PMID 24752500]; diepoxybutane [PMID 14998682]; diethyl fumarate [PMID 21105742]; diethyl maleate [PMID 21105742]; dihydromyricetin [PMID 27539140, 36807944]; dihydroxyacetone [PMID 29193605]; dimethyl maleate [PMID 21105742]; dimethylarsinous acid [PMID 17011244, 29774349]; dioscin [PMID 29990575, 33359023]; dioxygen [PMID 11042672, 20530905, 25831079, 26540049, 27270449, 27288104 and 1 more]; diquat [PMID 25693864]; disodium selenite [PMID 15845651, 18175754, 28161410]; disulfiram [PMID 17079463, 19789329, 23033007, 24193513, 24690739]; divinyl sulfone [PMID 24875536]; docosahexaenoic acid [PMID 11341974, 27041074]; dopamine [PMID 15198987, 17603292, 19410601, 22987761, 23377617].
PARP1 is affected by dorsomorphin [PMID 23274516, 26887594, 31900833, 33002460, 36843289]; doxorubicin [PMID 10704466, 10766178, 15456408, 15555623, 15557793, 15585644 and 54 more]; edaravone [PMID 25684395]; ellipticine [PMID 21843585]; embelin [PMID 24694877, 28722333]; emetine [PMID 21256112]; emodin [PMID 23848338, 27032576, 34492313, 36893906]; enzalutamide [PMID 32184358, 32805266]; enzyme inhibitor [PMID 23301498]; epothilone A [PMID 29117515]; epoxomicin [PMID 20153345]; erlotinib hydrochloride [PMID 23125191, 25895606, 30171258]; esculetin [PMID 26388407, 31313495]; etacrynic acid [PMID 23082001]; ethanol [PMID 21410490, 22535522, 24374569, 33516933, 34116071, 35149083 and 1 more]; ethylene glycol bis(2-aminoethyl)tetraacetic acid [PMID 21544200]; etoposide [PMID 8840993, 9454737, 12690110, 16014620, 16545138, 16807353 and 10 more]; everolimus [PMID 28947240]; fangchinoline [PMID 28754437]; ferric oxide [PMID 27270449]; ferrosoferric oxide [PMID 30098274]; fingolimod hydrochloride [PMID 25939952]; fisetin [PMID 17884996]; flavanone [PMID 22056764]; flavanones [PMID 21616090].
PARP1 is affected by flavokawain B [PMID 30025493]; flavone [PMID 15289867, 17643414]; fludioxonil [PMID 23052036]; fluoranthene [PMID 21132278]; folic acid [PMID 16728583, 36354958]; formaldehyde [PMID 24140967]; frenolicin B [PMID 30661989]; fulvestrant [PMID 21732360]; fumonisin B1 [PMID 25800559]; furazolidone [PMID 26687534]; galangin [PMID 18455702]; gallic acid [PMID 27060209]; garcinol [PMID 16052481]; gardenin B [PMID 27423764]; gefitinib [PMID 16243822, 23523951]; geldanamycin [PMID 16311509, 17293044]; gemcitabine [PMID 15770523, 17146438, 26894857]; genistein [PMID 12791511, 15896711, 21078540, 24884420, 25756279]; gingerol [PMID 25034532]; ginsenoside Re [PMID 25523949]; glabridin [PMID 29663662]; glutathione [PMID 14660655, 16112521, 24036456, 24515801, 26887594]; glycerol 2-phosphate [PMID 22940495]; gossypetin [PMID 17884996, 25622137]; gossypin [PMID 30536456].
PARP1 is affected by gossypol [PMID 35872041]; harman [PMID 35985368]; harmine [PMID 30171258]; hellebrigenin [PMID 24954031]; homoeriodictyol [PMID 29902531]; hydralazine [PMID 17183730]; hydrazone [PMID 22056764]; hydrogen peroxide [PMID 11217149, 11593040, 14505808, 15228596, 15876423, 16709600 and 25 more]; hydroquinone [PMID 19064679, 23288922, 26047893, 26822515, 28263894, 28843007 and 6 more]; hydroxamic acid [PMID 27163855]; hydroxychloroquine [PMID 36843289]; icariside II [PMID 19289254, 22687635]; imatinib methanesulfonate [PMID 26008977, 29552859, 38000454]; imipramine [PMID 10487422]; indole-3-butyric acid [PMID 23499788]; indole-3-methanol [PMID 15811958, 29992829]; indometacin [PMID 2126186, 11532860, 12663503, 15804060, 15812552, 17873517 and 2 more]; iodoacetic acid [PMID 25944804]; irinotecan [PMID 30612311]; isoalantolactone [PMID 29800641]; isobavachalcone [PMID 30890322]; isoliquiritigenin [PMID 23747687]; isomenthone [PMID 22796318]; isoprenaline [PMID 29438734]; isoquinoline-1,5-diol [PMID 12824290, 25517228].
PARP1 is affected by isorhamnetin [PMID 22992727]; isovitexin 8-C-beta-glucoside [PMID 21803027]; ivermectin [PMID 28811376, 32959892]; jaceosidin [PMID 27729209]; juglone [PMID 29992683]; kaempferol [PMID 16014620]; kahweol [PMID 30205135, 31306736]; ketoconazole [PMID 36621641]; lapatinib [PMID 25221644, 25981168, 29387217, 32890875]; lead(0) [PMID 28903495, 29115570]; licoricidin [PMID 37013980]; lignan [PMID 26620693]; linsidomine [PMID 31152818, 34519134]; lipopolysaccharide [PMID 23011206]; lithium chloride [PMID 28343033, 28886972]; lithocholic acid [PMID 2120135]; lovastatin [PMID 26863638]; luteolin [PMID 12168845, 24525192, 29115570, 31201582, 32268164, 33727136]; luteolin 7-O-beta-D-glucoside [PMID 34165247]; lysophosphatidylethanolamine analog [PMID 25125499]; malvidin [PMID 15964118]; manumycin A [PMID 14625852, 19409983]; menadione [PMID 19082730]; menaquinone [PMID 29432837]; mercury dichloride [PMID 11068922, 12504520, 12505371, 22700419].
PARP1 is affected by mesalamine [PMID 12663503]; metformin [PMID 29117515, 35350904]; methamphetamine [PMID 25523949, 25631491, 26524635, 31059759, 34214594, 34374793 and 1 more]; methotrexate [PMID 17286800, 24967384, 30502384]; methoxsalen [PMID 22743290]; methoxyacetic acid [PMID 26006246]; methyl caffeate; methyl methanesulfonate [PMID 23649840]; methylarsonous acid [PMID 17011244, 19699219, 21925530, 29774349]; methylglyoxal [PMID 31254498, 33930484]; methylisothiazolinone [PMID 29110394]; methylmercury chloride [PMID 11068922]; methylmercury compound [PMID 35396826]; mevalonic acid [PMID 20045437, 21910007]; microcystin-LR [PMID 36435412]; mifepristone [PMID 16525653]; mitomycin C [PMID 15905168, 24124520]; mitoxantrone [PMID 15582267]; monensin A [PMID 30718715]; monocrotophos [PMID 28887667]; morin [PMID 28689916]; morpholines [PMID 24875536]; morusin [PMID 33035517]; myo-inositol hexakisphosphate [PMID 11217149]; myricetin [PMID 15748703, 17884996, 29698783].
PARP1 is affected by myriocin [PMID 24264887]; myristicin [PMID 24792648]; navitoclax [PMID 28947240, 32927276]; nickel atom [PMID 23195993, 29115570]; nickel dichloride [PMID 21828359, 21843586, 22172632, 24448832, 28552779]; nickel sulfate [PMID 19135467, 20493934]; niclosamide [PMID 24750999, 25174399, 26917416, 28500234, 30258081, 30329025]; nicotinamide [PMID 26712469, 29143419]; nilotinib [PMID 26549707]; nimesulide [PMID 19360361]; niraparib; nirogacestat [PMID 30940724]; nitric oxide [PMID 10811113, 15126337, 16024610]; nitroglycerin [PMID 17322376]; nobiletin [PMID 33058988]; nocodazole [PMID 15907805, 21903591, 28412508]; ochratoxin A [PMID 25002221, 30287338, 32454083, 34126166, 34481902]; okadaic acid [PMID 16059913]; olaparib [PMID 21417348, 28001384, 29567272, 35396826]; oleanolic acid [PMID 22678527, 26612655, 31306688, 34364837, 35690101]; oleic acid [PMID 21132278, 25536389, 30165350]; oligopeptide [PMID 24875536]; omipalisib [PMID 21464613]; organogold compound [PMID 21370912]; organometallic compound [PMID 24905917].
PARP1 is affected by organoselenium compound [PMID 24905917]; organotin compound [PMID 32525019]; oridonin [PMID 16019488, 31594861]; orlistat [PMID 15870086, 17283163]; osimertinib [PMID 28237877, 30171258, 31916386]; osthole [PMID 29319219, 31870840]; ouabain [PMID 24124520, 31436044]; oxaliplatin [PMID 16243822, 19728331]; oxidopamine [PMID 10397638, 25446857, 30707903, 31176653, 31705926, 33571554]; ozone [PMID 32699268]; paclitaxel [PMID 10075725, 10430095, 10502406, 11774260, 14749477, 15492279 and 13 more]; palbociclib [PMID 22751436, 23676220]; palmitoyl glycerol [PMID 37466199]; pamidronate [PMID 10780527, 15346059]; panobinostat [PMID 22923501]; paracetamol [PMID 12005112, 14725611, 16751229, 21420995, 31678598, 33971260]; paraquat [PMID 16237197, 17018646, 18056701, 21300143, 22043816, 22987761 and 7 more]; pelabresib [PMID 32927276]; pentetic acid [PMID 21424779]; pepstatin A [PMID 16850161]; perfluorooctane-1-sulfonic acid [PMID 26844784, 31588057, 34006824, 35934180]; perifosine [PMID 32587277]; peroxynitrous acid [PMID 18239155]; pevonedistat [PMID 24634471]; phenanthrene [PMID 21132278].
PARP1 is affected by phenanthridone [PMID 29416738]; phenethyl isothiocyanate [PMID 25246272]; phenobarbital [PMID 19159669]; phenylarsine oxide [PMID 10515888]; phloroglucinol [PMID 22796323, 23178381]; phorbol 13-acetate 12-myristate [PMID 2120135, 2126186, 17309078, 28087840]; phytosphingosine [PMID 15486061, 17237268, 37956922]; piperine [PMID 37244399]; pitavastatin [PMID 37956312]; platycodin D [PMID 18804340, 20412017, 23236765, 24048756, 24641402, 29552859]; plumbagin [PMID 36336213]; podophyllotoxin [PMID 21916509]; polyphenol [PMID 15465739]; ponatinib [PMID 21482694, 22875613, 25053825]; potassium chromate [PMID 22079256, 25977998]; potassium dichromate [PMID 20493934]; probenecid [PMID 29158255]; prodigiosin [PMID 15746575, 19133282]; propofol [PMID 24784839]; prostaglandin D2 [PMID 15843042, 23973622]; prostaglandin E2 [PMID 19289254]; prostaglandin J2 [PMID 15843042]; protein kinase inhibitor [PMID 21878655]; pterostilbene [PMID 19549798, 33930484]; pyrene [PMID 21132278].
PARP1 is affected by pyrethrins [PMID 27939866]; pyridaben [PMID 16237197]; pyrimidifen [PMID 33512557]; quercetin [PMID 12168845, 12874837, 14625852, 14688022, 15741050, 16059641 and 34 more]; quercetin 3-O-beta-D-galactopyranoside [PMID 24173369, 25354548]; quinacrine [PMID 28867437]; quinolines [PMID 15826604]; quizartinib [PMID 25053825]; raloxifene hydrochloride [PMID 22965848]; reactive oxygen species [PMID 24100277, 24752504, 25800948, 28525621, 31165168]; regorafenib [PMID 30801954]; remdesivir [PMID 35417658]; riboflavin [PMID 18377693]; ribonucleotide; rifampicin [PMID 31678598]; rigosertib [PMID 19198627, 21812421, 24471873, 25316768, 25472472, 25580850 and 1 more]; rimonabant [PMID 19479993]; ritonavir [PMID 19386116, 21270666]; rocaglamide [PMID 31433962]; romidepsin [PMID 18223231, 27634878]; rotenone [PMID 14976342, 19539006, 19682553, 19723537, 19777565, 19857556 and 4 more]; rottlerin [PMID 22902833]; rubimaillin [PMID 19716835]; rucaparib [PMID 30612311, 32927276]; ruthenium atom.
PARP1 is affected by salubrinal [PMID 21809093, 22155090]; saponin [PMID 28088315]; sappanchalcone [PMID 32590072]; scoparone [PMID 37449671]; selenomethylselenocysteine [PMID 25321483]; seliciclib [PMID 18501396]; selumetinib [PMID 27222248]; senecionine [PMID 29458164, 35357534]; sepantronium [PMID 31837377, 36623716]; sesquiterpene [PMID 18070620]; silibinin [PMID 16777994, 19168119, 24440808, 27402681, 35158046]; silicon dioxide [PMID 19783790, 20123007, 22265868, 31082419]; simvastatin [PMID 20045437, 20464445, 21910007, 26773838, 27734117]; sirolimus [PMID 19682553, 21410490, 25307878, 32802178, 33002460, 38000454]; skatole [PMID 19700606]; sodium arsenite [PMID 11035063, 12614848, 15028728, 15741166, 16614167, 16973625 and 34 more]; sodium dichromate [PMID 20298709, 28624442]; sodium fluoride [PMID 24296261, 28962382, 30130527]; solasodine [PMID 37121296]; sorafenib [PMID 16985072, 20054642, 26911335, 28673964, 36617552]; spiro compound [PMID 25320076]; staurosporine [PMID 10704466, 11035063, 18451153, 21447800, 24464939, 24740755 and 4 more]; styrene oxide [PMID 11929631, 17662326]; sulfonamide [PMID 15826604]; sulfonyldimethane [PMID 32562081].
PARP1 is affected by sulforaphane [PMID 22922937, 29792947, 33894213]; sulindac [PMID 15713900, 18281123, 21882223]; sulindac sulfide [PMID 12663503, 16184548, 16886631, 18678619, 21400612]; sunitinib [PMID 31533062]; surfactin peptide [PMID 34850538]; talmapimod [PMID 16617327]; tamoxifen [PMID 14645110]; tanespimycin [PMID 22810956]; tangeretin [PMID 33058988]; taraxasterol [PMID 35128947]; temozolomide [PMID 34328678, 37346933]; teprenone [PMID 34732784]; tert-butyl hydroperoxide [PMID 15569404, 16753784, 27050144, 27511913, 28733231, 29111459]; tetramethylpyrazine [PMID 26404762]; tetraphene [PMID 21132278]; thalidomide [PMID 15858615, 19372569]; thapsigargin [PMID 17283163]; theophylline [PMID 9454737]; thymoquinone [PMID 29981725, 31298468, 31433961, 34627931]; titanium dioxide [PMID 20362650, 30098274, 30126039]; toosendanin [PMID 23111283]; topotecan [PMID 23376119, 25667043]; trametinib [PMID 33035574]; tranexamic acid [PMID 19539006]; triazoles [PMID 32217108].
PARP1 is affected by tributylstannane [PMID 31401084]; tricetin [PMID 17884996, 31176653]; trichostatin A [PMID 16010430, 16904634, 17431121, 20230882, 23770000, 27064363]; triciribine [PMID 29117515]; trifluoperazine [PMID 21544200]; trifluridine [PMID 19816940]; triptonide [PMID 28666825]; troglitazone [PMID 12680223, 19908241, 28283887]; trovafloxacin [PMID 33609687]; ubiquinones [PMID 18377693]; ursodeoxycholic acid [PMID 19728331, 21362627]; ursolic acid [PMID 16012738]; usnic acid [PMID 31715134]; valproic acid [PMID 17183730]; veliparib [PMID 17473206, 17505006, 19143569, 19823047, 21300766, 21417348 and 5 more]; vemurafenib [PMID 35648318]; venetoclax [PMID 30647404, 31837377, 34861246]; verteporfin [PMID 31494105]; vincaleukoblastine [PMID 16545138]; volatile organic compound [PMID 32699268]; vorinostat [PMID 12893773, 15897598, 16377638, 17431121, 18025281, 19631782 and 5 more]; warfarin [PMID 26206560]; wedelolactone [PMID 22733624]; withaferin A [PMID 20438634, 24019090]; wortmannin [PMID 12614848, 17935137, 32802178, 34291863].
PARP1 is affected by xanthohumol [PMID 15995977, 35229981]; ytterbium [PMID 19632212]; zebularine [PMID 19459041]; zerumbone [PMID 16007145, 28987329, 36122806]; zinc dichloride [PMID 19056730, 19714248, 33645215]; zinc pyrithione [PMID 21424779]; zinc sulfate [PMID 16799065]; zoledronic acid [PMID 10780527, 20977926, 24714768].
PARP1 is in a complex with ATM; BIN1; CGAS; HRAS; HTR1A; MMP9; SIRT1; TIMELESS; TNFRSF10B; TP53; YARS1.